Pathway figure: Advances in cancer pain from bone metastasis
Paper: Advances in cancer pain from bone metastasis. Xiao-Cui Zhu, et al. Drug Des Devel Ther. 2015;9:4239-4245. PMC4547660, F1

Caption: Mechanism of bone cancer pain.Notes: In the process of bone cancer pain, cancer cells secrete diverse cell factors to promote proliferation and stimulate osteoclastic bone resorption via activation of receptor activator of the nuclear factor-kB (RANKL)/RANK pathway in osteoblasts and osteoclasts. Bone-resorbing osteoclasts secrete protons to degrade bone minerals and form a highly acidic microenvironment. Then, the acidic microenvironment directly excites sensory neurons innervating bone via activation of the acid-sensing nociceptors, TRPV1 (transient receptor potential vanilloid 1) and ASIC3 (acid-sensing ion channel 3), transducing noxious signals via DRG (primary afferent neuron), and spinal cord (secondary afferent neuron) and evokes bone pain in brain.Abbreviation: DRG, dorsal root ganglia.
